Reaction: 2-oxoglutarate (MNXM1368744) + H(+) (MNXM1) = CO2 (MNXM13) + succinate semialdehyde (MNXM172)
Mass and charge balanced.
Compounds:
- 2-oxoglutarate (MNXM1368744; chebi:16810), C5H4O5, charge -2, SMILES O=C([O-])CCC(=O)C(=O)[O-]
- H(+) (MNXM1; mnx:PROTON), H, charge 1, SMILES [H+]
- CO2 (MNXM13; chebi:16526), CO2, charge 0, SMILES O=C=O
- succinate semialdehyde (MNXM172; chebi:57706), C4H5O3, charge -1, SMILES O=CCCC(=O)[O-]

The same reaction in each source database:
- BiGG: CO2 CO2 + Succinic semialdehyde = 2-Oxoglutarate + H+
- KEGG: 2-Oxoglutarate <=> Succinate semialdehyde + CO2
- MetaCyc: 2-oxoglutarate + H+ => succinate semialdehyde + CO2
- Rhea: 2-oxoglutarate + H(+) = succinate semialdehyde + CO2
- SABIO-RK: 2-Oxoglutarate = CO2 + Succinate semialdehyde
- ModelSEED: 2-Oxoglutarate + H+ = CO2 + 4-Oxobutanoate
- VMH: h + 2-Oxoglutarate => Carbon dioxide + Succinic semialdehyde

Names: 2 oxoglutarate decarboxylase; 2-oxoglutarate carboxy-lyase; 2-Oxoglutarate carboxy-lyase; 2-oxoglutarate carboxy-lyase (succinate-semialdehyde-forming); 2-oxoglutarate decarboxylase; R00272; alpha-ketoglutarate decarboxylase; alpha-ketoglutaric decarboxylase; oxoglutarate decarboxylase; pre-2-oxoglutarate decarboxylase; RXN-7774.m
EC numbers: 4.1.1.71 (2-oxoglutarate decarboxylase)
Source identifiers: BiGG OXGDC, KEGG R00272, MetaCyc RXN-7774, Rhea 10524, SABIO-RK 773, ModelSEED rxn00203, ModelSEED rxn24434, VMH OXGDC
MetaNetX MNXR102243
